3-isopropylmalate dehydrogenase (leuB, PA3118); also called 3-IPM-DH, Beta-IPM dehydrogenase, IMDH

Organism: Pseudomonas aeruginosa PAO1
Location: Cytoplasm
General function: Involved in magnesium ion binding
Specific function: Catalyzes the oxidation of 3-carboxy-2-hydroxy-4- methylpentanoate (3-isopropylmalate) to 3-carboxy-4-methyl-2- oxopentanoate. The product decarboxylates to 4-methyl-2 oxopentanoate

Pathways
C5-Branched dibasic acid metabolism (pae00660); Metabolic pathways (pae01100); Valine, leucine and isoleucine biosynthesis (pae00290)

Metabolites
2-Isopropyl-3-oxosuccinate; 2-Ketobutyric acid; 3-Isopropylmalate; Carbon dioxide; D-Erythro-3-Methylmalate; Hydrogen ion; Ketoleucine; NAD; NADH

Gene Ontology
Component: cell part; cytoplasm; intracellular part
Function: 3-isopropylmalate dehydrogenase activity; binding; catalytic activity; cation binding; ion binding; magnesium ion binding; metal ion binding; NAD or NADH binding; nucleotide binding; oxidoreductase activity; oxidoreductase activity, acting on CH-OH group of donors; oxidoreductase activity, acting on the CH-OH group of donors, NAD or NADP as acceptor
Process: branched chain family amino acid metabolic process; cellular amino acid and derivative metabolic process; cellular amino acid metabolic process; cellular metabolic process; leucine biosynthetic process; leucine metabolic process; metabolic process; oxidation reduction